Regulator: ZBTB16 (zinc finger and BTB domain containing 16)
Species: Homo sapiens
Database: CollecTRI2
Regulator class: DNA-binding transcription factor
Content: signed links from curated resources and from text mining of abstracts (ExTRI2); counts in brackets are statements of an increase or a decrease

Activated targets (65):
- AGTR2 (angiotensin II receptor type 2): ExTRI2; PMID 22558183
- AHSG (alpha 2-HS glycoprotein): ExTRI2; PMID 36786377
- ALPP (alkaline phosphatase, placental): ExTRI2; PMID 35144060
- ATP6AP2 (ATPase H+ transporting accessory protein 2): ExTRI2 (2 up, 2 down); PMID 35399631, 20731660, 23116220
- ATXN1 (ataxin 1): ExTRI2; PMID 9710637
- BCL6B (BCL6B transcription repressor): ExTRI2 (3 up, 0 down); PMID 32517789
- BGLAP (bone gamma-carboxyglutamate protein): ExTRI2, GEREDB (5 up, 1 down); PMID 16547399, 24359167, 36786377, 27335174, 15623533
- CCR6 (C-C motif chemokine receptor 6): ExTRI2; PMID 25833398
- CDKN1B (cyclin dependent kinase inhibitor 1B): ExTRI2; PMID 18417445
- CEBPE (CCAAT enhancer binding protein epsilon): ExTRI2; PMID 10330422
- COL1A1 (collagen type I alpha 1 chain): ExTRI2, GEREDB (3 up, 0 down); PMID 15623533
- CORO1A (coronin 1A): ExTRI2; PMID 26419928
- CSF1R (colony stimulating factor 1 receptor): ExTRI2; PMID 12529666
- CTNNB1 (catenin beta 1): ExTRI2 (2 up, 0 down); PMID 36786377, 21811629
- CXCL10 (C-X-C motif chemokine ligand 10): ExTRI2; PMID 29357362
- CXCL8 (C-X-C motif chemokine ligand 8): ExTRI2; PMID 37445713
- CXCR4 (C-X-C motif chemokine receptor 4): ExTRI2, TRRUST (5 up, 1 down); PMID 18568019, 25705792, 26365432
- DDIT4 (DNA damage inducible transcript 4): ExTRI2 (2 up, 0 down); PMID 21311223, 20691905
- DMP1 (dentin matrix acidic phosphoprotein 1): ExTRI2; PMID 35144060
- DSPP (dentin sialophosphoprotein): ExTRI2; PMID 35144060
- EOMES (eomesodermin): ExTRI2; PMID 21478404, 31149899
- EYA2 (EYA transcriptional coactivator and phosphatase 2): ExTRI2 (3 up, 0 down); PMID 28416638
- F3 (coagulation factor III, tissue factor): ExTRI2 (2 up, 0 down); PMID 37445713
- FGFR3 (fibroblast growth factor receptor 3): ExTRI2, NTNU Curated (3 up, 0 down); PMID 24115909
- FN1 (fibronectin 1): ExTRI2; PMID 38191069
- GATA4 (GATA binding protein 4): ExTRI2, NTNU Curated (3 up, 0 down); PMID 22558183
- GLI3 (GLI family zinc finger 3): ExTRI2; PMID 32156750
- GP1BA (glycoprotein Ib platelet subunit alpha): ExTRI2; PMID 12242665
- GP9 (glycoprotein IX platelet): ExTRI2; PMID 12242665
- HOXA9 (homeobox A9): ExTRI2; PMID 12408802, 23838347
- HOXB7 (homeobox B7): ExTRI2; PMID 15077196
- IBSP (integrin binding sialoprotein): ExTRI2; PMID 27335174
- IFIT2 (interferon induced protein with tetratricopeptide repeats 2): ExTRI2; PMID 29358655
- IGFBP1 (insulin like growth factor binding protein 1): ExTRI2; PMID 37445713
- IL4 (interleukin 4): ExTRI2; PMID 20601952
- IL7R (interleukin 7 receptor): ExTRI2; PMID 25838284
- INS (insulin): ExTRI2; PMID 37250333
- ITGB3 (integrin subunit beta 3): ExTRI2; PMID 12242665
- MAPK1 (mitogen-activated protein kinase 1): ExTRI2; PMID 16676348
- MEIS1 (Meis homeobox 1): ExTRI2; PMID 23838347
- MPL (MPL proto-oncogene, thrombopoietin receptor): ExTRI2, TFactS (3 up, 0 down); PMID 12242665
- NNMT (nicotinamide N-methyltransferase): ExTRI2 (2 up, 0 down); PMID 30672466
- NR4A3 (nuclear receptor subfamily 4 group A member 3): ExTRI2; PMID 24816988, 24359167
- PAX6 (paired box 6): ExTRI2; PMID 26032914
- PF4 (platelet factor 4): ExTRI2; PMID 12242665
- PIK3C3 (phosphatidylinositol 3-kinase catalytic subunit type 3): NTNU Curated; PMID 17082479
- PIK3CD (phosphatidylinositol-4,5-bisphosphate 3-kinase catalytic subunit delta): ExTRI2; PMID 28071754
- PIK3R1 (phosphoinositide-3-kinase regulatory subunit 1): ExTRI2, NTNU Curated (2 up, 0 down); PMID 17082479, 14657020
- POU5F1 (POU class 5 homeobox 1): ExTRI2; PMID 23869766
- PRL (prolactin): ExTRI2; PMID 37445713
- PTGS2 (prostaglandin-endoperoxide synthase 2): ExTRI2; PMID 37445713
- RSAD2 (radical S-adenosyl methionine domain containing 2): SIGNOR (2 up, 0 down); PMID 19523849
- RUNX2 (RUNX family transcription factor 2): ExTRI2, GEREDB (6 up, 0 down); PMID 15623533, 16547399, 24359167, 24564963, 19252934, 17171645
- SOX9 (SRY-box transcription factor 9): ExTRI2, TRRUST (2 up, 0 down); PMID 21547890, 24564963
- SP7 (Sp7 transcription factor): ExTRI2 (2 up, 0 down); PMID 24816988, 35144060, 36786377, 27335174
- SPARC (secreted protein acidic and cysteine rich): ExTRI2; PMID 15077196
- SPP1 (secreted phosphoprotein 1): ExTRI2; PMID 36786377
- SREBF1 (sterol regulatory element binding transcription factor 1): ExTRI2 (2 up, 0 down); PMID 31974378, 36438786
- STC1 (stanniocalcin 1): ExTRI2 (2 up, 0 down); PMID 24359167
- TCF7L2 (transcription factor 7 like 2): ExTRI2 (2 up, 0 down); PMID 38128225
- TNF (tumor necrosis factor): ExTRI2; PMID 29357362
- TP53BP1 (tumor protein p53 binding protein 1): ExTRI2; PMID 26857623
- TYRP1 (tyrosinase related protein 1): ExTRI2; PMID 15077196
- VSX2 (visual system homeobox 2): ExTRI2; PMID 32156750
- WNT2 (Wnt family member 2): ExTRI2; PMID 36786377

Repressed targets (49):
- CRABP1 (cellular retinoic acid binding protein 1): ExTRI2, TRRUST, NTNU Curated (2 up, 3 down); PMID 18000064
- HPSE (heparanase): ExTRI2; PMID 16112651
- CDKN2B (cyclin dependent kinase inhibitor 2B): ExTRI2; PMID 12527889
- CD14 (CD14 molecule): ExTRI2; PMID 11719366
- CRTC1 (CREB regulated transcription coactivator 1): ExTRI2; PMID 21311223
- STRA8 (stimulated by retinoic acid 8): ExTRI2 (0 up, 2 down); PMID 31541472, 25986924
- PDGFB (platelet derived growth factor subunit B): ExTRI2 (0 up, 2 down); PMID 32901105
- BCL2 (BCL2 apoptosis regulator): TRRUST; PMID 14769944
- BCL6 (BCL6 transcription repressor): ExTRI2 (0 up, 3 down); PMID 32517789
- LEF1 (lymphoid enhancer binding factor 1): ExTRI2, TRRUST, Pavlidis2021; PMID 19723763
- GSR (glutathione-disulfide reductase): ExTRI2; PMID 9710637
- ID2 (inhibitor of DNA binding 2): ExTRI2, TRRUST (1 up, 2 down); PMID 19723763, 23267359
- HLA-DQB2 (major histocompatibility complex, class II, DQ beta 2): ExTRI2; PMID 32296772
- SHH (sonic hedgehog signaling molecule): ExTRI2; PMID 24218595
- FOXO3 (forkhead box O3): ExTRI2; PMID 31378879
- SOHLH2 (spermatogenesis and oogenesis specific basic helix-loop-helix 2): ExTRI2; PMID 31541472
- PBX1 (PBX homeobox 1): ExTRI2, NTNU Curated, Pavlidis2021 (0 up, 8 down); PMID 16637071, 16862184
- FGF2 (fibroblast growth factor 2): NTNU Curated; PMID 16862184
- MIR221 (microRNA 221): ExTRI2; PMID 18417445
- CTSD (cathepsin D): ExTRI2; PMID 15647773
- MIR222 (microRNA 222): ExTRI2; PMID 18417445
- AKT1 (AKT serine/threonine kinase 1): ExTRI2; PMID 31378879
- GRK2 (G protein-coupled receptor kinase 2): ExTRI2 (0 up, 3 down); PMID 37206562
- SCNN1A (sodium channel epithelial 1 subunit alpha): ExTRI2; PMID 18448589
- VEGFA (vascular endothelial growth factor A): ExTRI2; PMID 31087222
- TRAF6 (TNF receptor associated factor 6): ExTRI2; PMID 25705792
- DUSP6 (dual specificity phosphatase 6): ExTRI2; PMID 19855079
- IGFBP3 (insulin like growth factor binding protein 3): ExTRI2; PMID 24788683
- HOXC8 (homeobox C8): ExTRI2; PMID 16637071
- DMRT1 (doublesex and mab-3 related transcription factor 1): ExTRI2; PMID 31541472
- AURKC (aurora kinase C): ExTRI2 (0 up, 2 down); PMID 21710690, 25990457
- CDKN2D (cyclin dependent kinase inhibitor 2D): ExTRI2; PMID 19855079
- CDKN1A (cyclin dependent kinase inhibitor 1A): ExTRI2, GEREDB, NTNU Curated (1 up, 14 down); PMID 11719366, 24821728, 24821727, 26419928, 29358655
- TFF1 (trefoil factor 1): ExTRI2; PMID 15647773
- IL22 (interleukin 22): ExTRI2 (0 up, 2 down); PMID 36693920
- BIK (BCL2 interacting killer): ExTRI2; PMID 24788683
- SALL1 (spalt like transcription factor 1): ExTRI2; PMID 22385656
- MYC (MYC proto-oncogene, bHLH transcription factor): ExTRI2, NTNU Curated, Pavlidis2021 (2 up, 12 down); PMID 14645547, 17360752, 19855079, 19723763, 19648967, 18246121, 23869766, 22895185
- BACH2 (BACH transcriptional regulator 2): ExTRI2; PMID 27325774
- CCNA2 (cyclin A2): ExTRI2, TRRUST, TFactS, NTNU Curated, DoRothEA_A (2 up, 13 down); PMID 20731660, 14527952, 10023668, 18504436, 18246121, 11920165, 11090081, 14597771 and 2 more
- RARA (retinoic acid receptor alpha): ExTRI2 (0 up, 2 down); PMID 24821728, 8302850
- TP53 (tumor protein p53): ExTRI2 (0 up, 3 down); PMID 24821727, 24821728
- PGR (progesterone receptor): ExTRI2; PMID 15647773
- ANGPT2 (angiopoietin 2): ExTRI2, NTNU Curated (0 up, 2 down); PMID 16862184
- BID (BH3 interacting domain death agonist): ExTRI2, TRRUST, GEREDB (1 up, 5 down); PMID 20731660, 14769944, 18348865
- KIT (KIT proto-oncogene, receptor tyrosine kinase): ExTRI2, NTNU Curated (0 up, 14 down); PMID 17664282, 22385656, 31541472, 19421145, 16158049, 23784828
- CEBPA (CCAAT enhancer binding protein alpha): ExTRI2, TRRUST (0 up, 2 down); PMID 19723763, 25760953
- GFI1 (growth factor independent 1 transcriptional repressor): ExTRI2, TRRUST; PMID 19723763
- ABCE1 (ATP binding cassette subfamily E member 1): ExTRI2; PMID 30214553

Targets with no sign in the literature, given a positive sign by the database's default rules (25):
- PCGF6 (polycomb group ring finger 6): ExTRI2; PMID 25591775
- ITGA6 (integrin subunit alpha 6): ExTRI2; PMID 30393202
- BMP2 (bone morphogenetic protein 2): ExTRI2; PMID 15623533
- ATG14 (autophagy related 14): ExTRI2; PMID 25821988
- ICOS (inducible T cell costimulator): ExTRI2; PMID 23267359
- RORC (RAR related orphan receptor C): ExTRI2; PMID 25833398
- EGR1 (early growth response 1): ExTRI2; PMID 27035670
- CDH1 (cadherin 1): ExTRI2; PMID 29358655
- HTR3B (5-hydroxytryptamine receptor 3B): ExTRI2; PMID 29731739
- PTPN6 (protein tyrosine phosphatase non-receptor type 6): ExTRI2; PMID 32349303
- CDC6 (cell division cycle 6): ExTRI2, TFactS; PMID 18504436
- CDKN2A (cyclin dependent kinase inhibitor 2A): NTNU Curated; PMID 24821727
- PYCARD (PYD and CARD domain containing): ExTRI2; PMID 38123560
- ASCL1 (achaete-scute family bHLH transcription factor 1): ExTRI2; PMID 31027502
- IL18R1 (interleukin 18 receptor 1): ExTRI2; PMID 23267359
- USP28 (ubiquitin specific peptidase 28): ExTRI2; PMID 29731739
- GFRA1 (GDNF family receptor alpha 1): ExTRI2; PMID 30393202
- HOXB2 (homeobox B2): TFactS
- SALL4 (spalt like transcription factor 4): ExTRI2; PMID 22385656
- CDH2 (cadherin 2): ExTRI2; PMID 29358655
- BCL2L11 (BCL2 like 11): ExTRI2; PMID 20435142
- NLRP7 (NLR family pyrin domain containing 7): ExTRI2; PMID 26121690
- SCAP (SREBF chaperone): ExTRI2; PMID 35641094
- MIR4319 (microRNA 4319): ExTRI2; PMID 31065369
- IL12RB1 (interleukin 12 receptor subunit beta 1): ExTRI2; PMID 23267359
